Pigment biosynthesis in Metarhizium album (strain ARSEF 1941)

Class: Pigment biosynthesis

Member: Laccase 1, gene Mlac1, UniProt A0A0B2WJN5, EC 1.10.3.-
  Cofactors: Cu cation
  Location: Cell surface
  Function: Laccase; part of the Pks1 gene cluster that mediates the biosynthesis of an anthraquinone derivative pigment that contributes to conidial pigmentation that provides protection from UV radiation, heat and cold stress (PubMed:29958281). The polyketide synthase Pks1 produces 1-acetyl-2,4,6,8-tetrahydroxy-9,10-anthraquinone though condensation of acetyl-CoA with malonyl-CoA (Probable). The dehydratase EthD and the laccase Mlac1 further convert the anthraquinone derivative into the final conidial pigment (Probable).
  Evidence for the pathway: curator inference (PMID:29958281)
